pyridoxal:NAD+ 4-oxidoreductase
KEGG reaction R01707

Equation:
Pyridoxal + NAD+ <=> 4-Pyridoxolactone + NADH + H+

Compounds:
NAD+ (C00003, C21H28N7O14P2)
NADH (C00004, C21H29N7O14P2)
H+ (C00080, H)
Pyridoxal (C00250, C8H9NO3)
4-Pyridoxolactone (C00971, C8H7NO3)

Substrate-product pairs:
NAD+ / NADH (RC00001)
Pyridoxal / 4-Pyridoxolactone (RC00585)

Pathways:
Vitamin B6 metabolism (map00750)
Microbial metabolism in diverse environments (map01120)

Enzymes:
pyridoxal 4-dehydrogenase (EC 1.1.1.107)

Orthologs:
pyridoxal 4-dehydrogenase (pldh, K18609)

Cross-references:
RHEA: 21339
